Reaction: Reduced DHOD (MNXM1137610) + orotate (MNXM235) + ferricyanide (MNXM729731) = Oxidized DHOD-orotate complex (MNXM1137614) + ferrocyanide (MNXM729733)
Not balanced or not checked.
Compounds:
- Reduced DHOD (MNXM1137610; sabiorkM:32536)
- orotate (MNXM235; chebi:30839), C5H3N2O4, charge -1, SMILES O=C1C=C(C(=O)[O-])NC(=O)N1
- ferricyanide (MNXM729731; chebi:5020), C6FeN6, charge -3, SMILES N#C[Fe-3](C#N)(C#N)(C#N)(C#N)C#N
- Oxidized DHOD-orotate complex (MNXM1137614; sabiorkM:32540)
- ferrocyanide (MNXM729733; chebi:5032), C6FeN6, charge -4, SMILES N#C[Fe-4](C#N)(C#N)(C#N)(C#N)C#N

The same reaction in each source database:
- SABIO-RK: Orotate + Hexacyanoferrate(III) + Reduced DHOD = Hexacyanoferrate(II) + Oxidized DHOD-orotate complex

Names: dihydroorotate dehydrogenase (quinone)
EC numbers: 1.3.5.2 (dihydroorotate dehydrogenase (quinone))
Source identifiers: SABIO-RK 15972
MetaNetX MNXR195328
